Riboflavin biosynthesis in Escherichia coli O1:K1 / APEC

Class: Cofactor biosynthesis

Sub-pathway: 2-hydroxy-3-oxobutyl phosphate from D-ribulose 5-phosphate
Step 1 of 1: 3,4-dihydroxy-2-butanone 4-phosphate synthase, gene ribB (Ecok1_30660), UniProt A1AFX0, EC 4.1.99.12
  D-ribulose 5-phosphate = (2S)-2-hydroxy-3-oxobutyl phosphate + formate + H(+) [RHEA:18457]
  Cofactors: Mg(2+), Mn(2+)
  Evidence for the pathway: by sequence model
